Organism: Mus musculus
Source: UbiBrowser, known E3 ligase substrates

Substrates (9):
- Stambp (STAM binding protein): PMID 22199232
- Rnf20 (ring finger protein 20): PMID 33097595
- Gsk3a (glycogen synthase kinase 3 alpha): PMID 33168412
- Runx2 (runt related transcription factor 2): PMID 22199232
- Rap1b (RAS related protein 1b): PMID 22199232
- Satb1 (special AT-rich sequence binding protein 1): PMID 30742943
- Yy1 (YY1 transcription factor): PMID 33722608
- Ctnnb1 (catenin beta 1): PMID 22199232
- Smad7 (SMAD family member 7): PMID 22199232

E3 family: HECT
E3 ubiquitin ligase: Smurf2 (SMAD specific E3 ubiquitin protein ligase 2)
